MNXR199429: undecaprenyldiphospho-muramoylpentapeptide beta-N-acetylglucosaminyltransferase

Reaction: UDP + a lipid II = UDP-N-acetyl-alpha-D-glucosamine + a lipid I
Not balanced or not checked.
Compounds:
- UDP (MNXM1102128; chebi:58223), C9H11N2O12P2, charge -3, SMILES O=C1C=CN([C@@H]2O[C@H](COP(=O)([O-])OP(=O)([O-])[O-])[C@@H](O)[C@H]2O)C(=O)N1
- a lipid II (MNXM163519; metacycM:NAcMur-Peptide-NAcGlc-Undecaprenols), C94H152N8O26P2*, charge -3, SMILES [*]C([NH3+])CCC[C@H](NC(=O)CC[C@@H](NC(=O)[C@H](C)NC(=O)[C@@H](C)O[C@@H]1[C@@H](NC(C)=O)[C@@H](OP(=O)([O-])OP(=O)([O-])OC/C=C(/C)CC/C=C(/C)CC/C=C(/C)CC/C=C(/C)CC/C=C(/C)CC/C=C(/C)CC/C=C(/C)CC/C=C(/C)CC/C=C(\C)CC/C=C(\C)CCC=C(C)C)O[C@H](CO)[C@H]1O[C@@H]1O[C@H](CO)[C@@H](O)[C@H](O)[C@H]1NC(C)=O)C(=O)[O-])C(=O)N[C@H](C)C(=O)N[C@H](C)C(=O)[O-]
- UDP-N-acetyl-alpha-D-glucosamine (MNXM1104529; chebi:57705), C17H25N3O17P2, charge -2, SMILES CC(=O)N[C@H]1[C@@H](OP(=O)([O-])OP(=O)([O-])OC[C@H]2O[C@@H](N3C=CC(=O)NC3=O)[C@H](O)[C@@H]2O)O[C@H](CO)[C@@H](O)[C@@H]1O
- a lipid I (MNXM1562959; metacycM:Lipid-I), C86H139N7O21P2*, charge -3, SMILES [*]C([NH3+])CCC[C@H](NC(=O)CC[C@@H](NC(=O)[C@H](C)NC(=O)[C@@H](C)O[C@H]1[C@H](O)[C@@H](CO)O[C@H](OP(=O)([O-])OP(=O)([O-])OC/C=C(/C)CC/C=C(/C)CC/C=C(/C)CC/C=C(/C)CC/C=C(/C)CC/C=C(/C)CC/C=C(/C)CC/C=C(/C)CC/C=C(\C)CC/C=C(\C)CCC=C(C)C)[C@@H]1NC(C)=O)C(=O)[O-])C(=O)N[C@H](C)C(=O)N[C@H](C)C(=O)[O-]
EC numbers: 2.4.1.227 (undecaprenyldiphospho-muramoylpentapeptide beta-N-acetylglucosaminyltransferase)

The same reaction in each source database:
- MetaCyc RXN-22615: UDP-N-acetyl-alpha-D-glucosamine + a lipid I => a lipid II + UDP + H+
